Caption: A proposed mechanism for the spatiotemporal regulation of Rabex-5 in the endocytic trafficking of ubiquitinated L1. M, motif-interacting with Ub; Z, ZnF. Step 1, Src kinase is involved in the phosphorylation of a tyrosine-based motif, thereby regulating recruitment of the AP-2 protein. However, the dephosphorylation of this motif upon L1-L1 homophilic interactions results in the recruitment of AP-2, causing the clathrin-mediated endocytosis of L1 from the plasma membrane. The dephosphorylation of L1 also triggers the recruitment of an unidentified E3-ligase to ubiquitinate L1 on the plasma membrane. Step 2, the coupled monoubiquitination of Rabex-5, presumably in a switched off state, in which the MIU domain interacts with the mono-Ub moiety in cis, undergoes deubiquitination by an unidentified deubiquitinase upon L1 ligand stimulation, which might cause a Ca2+ influx. Then, monoubiquitinated Rabex-5 undergoes deubiquitination, converting Rabex-5 to a switched on state in which the MIU domain is positioned for trans interactions. Step 3, the interaction of ubiquitinated L1 with Rabex-5 recruits Rab5, which in turn triggers the endocytosis of ubiquitinated L1 from the plasma membrane. Next, the ubiquitinated L1·Rabex-5·GDP-Rab5 complex in an endocytic vesicle is transported to the endosomal membrane. Step 4, Rabex-5 turns on the GEF activity of the HB-VPS9 tandem domain by recruiting Rabaptin-5 to endosomes. Step 5, the conversion of GDP-Rab5 to GTP-Rab5 catalyzed by the GEF domain releases the Rabex-5·GTP-Rab5·Rabaptin-5 complex from the ubiquitinated L1 on the endosomes. Releasing the ubiquitinated L1 from the MIU domain allows this domain to interact with the mono-Ub moiety in cis and to return to the coupled monoubiquitinated Rabex-5 for another cycle.
Paper: Spatiotemporal Regulation of the Ubiquitinated Cargo-binding Activity of Rabex-5 in the Endocytic Pathway. Yoshikatsu Aikawa, et al. J Biol Chem. 2012 Nov 23;287(48):40586-40597. PMC3504772, FIGURE 7
Pathway figure: Proposed mechanism for the spatiotemporal regulation of Rabex-5 in the endocytic trafficking of ubiquitinated L1
